MNXR181459: alcohol dehydrogenase [NAD(P)+]

Reaction: NADH + 19-octacosenal = octacosan-1-ol + NAD(+)
Not balanced or not checked.
EC numbers: 1.1.1.71 (alcohol dehydrogenase [NAD(P)(+)])

The same reaction in each source database:
- ModelSEED rxn36130 (alcohol dehydrogenase [NAD(P)+]; ALCOHOL-DEHYDROGENASE-NADP+-RXN.c.metaexp.CPD-7872_CPD-8464_NAD_NADH; alcohol dehydrogenase [NAD(P)]; alcohol:NAD(P)+ oxidoreductase; aldehyde reductase (NADPH/NADH); retinal reductase): NAD + Octacosanol = NADH + 3 H+ + 19-octacosenal
